MNXR134065: aldehyde dehydrogenase (NAD(+))

Reaction: NADH + 20-COOH-6-trans-12-epi-Leukotriene B4 = 20-CHO-6-trans-12-epi-Leukotriene B4 + NAD(+) + H2O
Not balanced or not checked.
Compounds:
- NADH (MNXM10; chebi:57945), C21H27N7O14P2, charge -2, SMILES NC(=O)C1=CN([C@@H]2O[C@H](COP(=O)([O-])OP(=O)([O-])OC[C@H]3O[C@@H](N4C=NC5=C4N=CN=C5N)[C@H](O)[C@@H]3O)[C@@H](O)[C@H]2O)C=CC1
- 20-COOH-6-trans-12-epi-Leukotriene B4 (MNXM166018; sabiorkM:24737)
- 20-CHO-6-trans-12-epi-Leukotriene B4 (MNXM166017; sabiorkM:24797)
- NAD(+) (MNXM8; chebi:57540), C21H26N7O14P2, charge -1, SMILES NC(=O)C1=CC=C[N+]([C@@H]2O[C@H](COP(=O)([O-])OP(=O)([O-])OC[C@H]3O[C@@H](N4C=NC5=C4N=CN=C5N)[C@H](O)[C@@H]3O)[C@@H](O)[C@H]2O)=C1
- H2O (WATER; mnx:WATER), H2O, charge 0, SMILES [H]O[H]
EC numbers: 1.2.1.3 (aldehyde dehydrogenase (NAD(+)))

The same reaction in each source database:
- SABIO-RK 9860: NAD+ + H2O + 20-CHO-6-trans-12-epi-Leukotriene B4 = NADH + H+ + 20-COOH-6-trans-12-epi-Leukotriene B4
